MNXR160159: reaction in the MetaNetX namespace

Reaction: octanoyl-CoA (MNXM1093479) + NAD(+) (MNXM8) = Trans oct-2-enoyl-coa (MNXM1094301) + NADH (MNXM10)
Not balanced or not checked.
Compounds:
- octanoyl-CoA (MNXM1093479; chebi:57386), C29H46N7O17P3S, charge -4, SMILES CCCCCCCC(=O)SCCNC(=O)CCNC(=O)[C@H](O)C(C)(C)COP(=O)([O-])OP(=O)([O-])OC[C@H]1O[C@@H](N2C=NC3=C2N=CN=C3N)[C@H](O)[C@@H]1OP(=O)([O-])[O-]
- NAD(+) (MNXM8; chebi:57540), C21H26N7O14P2, charge -1, SMILES NC(=O)C1=CC=C[N+]([C@@H]2O[C@H](COP(=O)([O-])OP(=O)([O-])OC[C@H]3O[C@@H](N4C=NC5=C4N=CN=C5N)[C@H](O)[C@@H]3O)[C@@H](O)[C@H]2O)=C1
- Trans oct-2-enoyl-coa (MNXM1094301; biggM:toct2encoa)
- NADH (MNXM10; chebi:57945), C21H27N7O14P2, charge -2, SMILES NC(=O)C1=CN([C@@H]2O[C@H](COP(=O)([O-])OP(=O)([O-])OC[C@H]3O[C@@H](N4C=NC5=C4N=CN=C5N)[C@H](O)[C@@H]3O)[C@@H](O)[C@H]2O)C=CC1

The same reaction in each source database:
- BiGG OCTR: H+ + Nicotinamide adenine dinucleotide - reduced + Trans oct-2-enoyl-coa = Nicotinamide adenine dinucleotide + Octanoyl-CoA
